Key roles for the small leucine-rich proteoglycans in renal and pulmonary pathophysiology
Key roles for the small leucine-rich proteoglycans in renal and pulmonary pathophysiology. Madalina V. Nastase, et al. Biochim Biophys Acta. ;1840(8):2460-2470. PMC4074572, F1

In renal fibroblasts, through binding to IGF-IR and via the activation of the PI3K and Akt/PKB pathways and mTOR, decorin induces the translation of fibrillin-1, a regulator of TGF-β availability. In tubular epithelial cells decorin reduces apoptosis through interaction with IGF-IR and activation of downstream PI3K/Akt/PKB pathway. Additionally, decorin can bind CTGF (CCN2) and reduce the CTGF-induced levels of collagen III and fibronectin. Soluble biglycan binds to both TLR2 and 4 and via MyD88 activates the Erk, p38 and NF-κB pathways. This leads to the synthesis of pro-IL-1β, TNF-α, and the chemoattractants CXCL1, CXCL2, CCL3 and CCL5. The inflammasome complex NLRP3, ASC and caspase-1 can also be induced by soluble biglycan, leading to activation of caspase-1 which cleaves pro-IL-1β to mature IL-1β.Abbreviations: ASC, apoptosis-associated speck-like protein containing a CARD; CCL, Chemokine (C-C motif) ligand; CTGF/CCN2, connective tissue growth factor; CXCL, Chemokine (C-X-C motif) ligand; Erk, extracellular-signal-regulated kinase; IGF-IR, insulin-like growth factor type I receptor; IL-1β, interleukin 1β; mTOR, mammalian target of rapamycin; MyD88, myeloid differentiation primary response 88; NF-κB, nuclear factor kappa-light-chain enhancer of activated B cells; NLRP3, NLR family, pyrin domain–containing 3; PI3K, phosphatidylinositide 3-kinase; TGF-β, transforming growth factor-β; TLR, Toll-like receptor; TNF-α, tumor necrosis factor α.

Automatic matches of the figure's words to Homo sapiens gene names (unchecked): TLR4, TLR2, MYD88, MTOR, NLRP3, CXCL1, CXCL2, CCL3, CCL5, CXCL13
